Curated chemical-gene interactions, Comparative Toxicogenomics Database
Organism: Homo sapiens

The compound results in decreased phosphorylation of protein:
- LRRK2 (PMID 24942733)

Effects on cell and tissue processes:
- the compound results in decreased peptidyl-threonine autophosphorylation, in HEK293 Cells (PMID 24942733)
- [the compound results in decreased peptidyl-threonine autophosphorylation] which results in decreased phosphorylation of LRRK2 protein, in HEK293 Cells (PMID 24942733)
- calyculin A inhibits the reaction [the compound results in increased positive regulation of peptidyl-serine dephosphorylation], in Lymphoid Progenitor Cells (PMID 24942733)
- calyculin A inhibits the reaction [[the compound results in increased positive regulation of peptidyl-serine dephosphorylation] which results in decreased phosphorylation of LRRK2 protein], in Lymphoid Progenitor Cells (PMID 24942733)
- the compound results in increased positive regulation of peptidyl-serine dephosphorylation, in HEK293 Cells (PMID 24942733)
- [the compound results in increased positive regulation of peptidyl-serine dephosphorylation] which results in decreased phosphorylation of LRRK2 protein, in HEK293 Cells (PMID 24942733)

Compound: LRRK2-IN1 (MeSH C582847)
